# T-box(Ser) regulon

Organism: Clostridium novyi NT
Source: RegPrecise 3
Regulator type: RNA regulatory element
Size: 3 genes in 2 operons
Method: comparative genomics reconstruction; positions are relative to the first gene's start codon

Regulated operons:
Operon yurG-serA
  Element: TACAAAAGCTATGAA... at -352 (score 110.5)
  yurG (NT01CX_0729): Serine--pyruvate aminotransferase (EC 2.6.1.51)
  serA (NT01CX_0728): D-3-phosphoglycerate dehydrogenase (EC 1.1.1.95)
Operon serS
  Element: ATTTAAACCATTGAA... at -274 (score 120.3)
  serS (NT01CX_0848): Seryl-tRNA synthetase (EC 6.1.1.11)

Biological process: Amino acid metabolism
Effector: Ser-tRNA
Regulator family: RF00230
Regulog: T-box(Ser) - Clostridiaceae
